L-asparagine(out) + chloride(out) + 2 Na(+)(out) = L-asparagine(in) + chloride(in) + 2 Na(+)(in)
Rhea reaction RHEA:71323

Left side:
- L-asparagine [L-asparagine zwitterion] (outside): CHEBI:58048; formula C4H8N2O3, charge 0; SMILES NC(=O)C[C@H]([NH3+])C(=O)[O-]
- chloride (outside): CHEBI:17996; formula Cl, charge -1; SMILES [Cl-]
- 2 x Na(+) [sodium(1+)] (outside): CHEBI:29101; formula Na, charge 1; SMILES [Na+]
Right side:
- L-asparagine [L-asparagine zwitterion] (inside): CHEBI:58048; formula C4H8N2O3, charge 0; SMILES NC(=O)C[C@H]([NH3+])C(=O)[O-]
- chloride (inside): CHEBI:17996; formula Cl, charge -1; SMILES [Cl-]
- 2 x Na(+) [sodium(1+)] (inside): CHEBI:29101; formula Na, charge 1; SMILES [Na+]
Reaction SMILES (left to right): NC(=O)C[C@H]([NH3+])C(=O)[O-].[Cl-].[Na+].[Na+]>>NC(=O)C[C@H]([NH3+])C(=O)[O-].[Cl-].[Na+].[Na+]
Status: approved, transport across a membrane, chemically balanced.

Enzymes curated in Swiss-Prot (2 proteins, 2 organisms):
- Homo sapiens (Human): SLC6A14, Sodium- and chloride-dependent neutral and basic amino acid transporter B(0+) (Q9UN76; experimental; PMID:10446133)
- Mus musculus (Mouse): Slc6a14, Sodium- and chloride-dependent neutral and basic amino acid transporter B(0+) (Q9JMA9; by similarity)

Literature: PMID:11306651, PMID:10446133, PMID:11846403
